Organism: Homo sapiens

Receptors in cell-cell communication lists:
[this ligand] (Protocadherin beta-6): listed by CellChatDB v2, ConnectomeDB2025; PCDH signalling; cell-cell contact; inferred from the human pair; PMID 35253643, 32694982, 25171406

Ligand: PCDHB6
Protein name: Protocadherin beta-6